Organisms with evidence: Barnadesia spinosa, Cichorium intybus, Pogostemon cablin, Lactuca sativa, Helianthus annuus, Artemisia annua, Solidago canadensis
Source: PlantCyc 17.0

Reaction steps:
1. (2E,6E)-farnesyl pyrophosphate => (+)-germacrene A + pyrophosphate (EC 4.2.3.23)
   enzyme: δ-selinene synthase [Abies grandis], encoded by f-δsel1 (AG4); evidence: PMID 9442047. Note: δ-Selinene synthase is primarily involved in the biosynthesis of sesquiterpenes in Abies grandis (Grand Fir) but has been shown to produce a range of monoterpenes when incubated in the presence of geranyl diphosphate. Sesquiterpenes detected (in decreasing amounts): (+)-δ-selinene (25.3%), (E,E)-germacrene B (17.4%), guaia-6,9-diene (9.7%), germacrene A (6.7%), (+)-δ-amorphene (6.4%), germacrene C (3.4%), (-)-α-amorphene (2.7%), α-selinene (1.7%), (-)-β-caryophyllene (1.5%), (+)-δ-cadinene (1.4%), (Z,E)-germacrene B (1.3% tentative assignment), seli-3,7(11)-diene (1.2%), (-)-germacrene D (0.8%), α-humulene (0.7%), (S)-β-bisabolene (0.7%), sibirene (0.7%), α-guaiene (0.2%), (+)-α-cadinene (0.2%), α-ylangene (0.1%) and α-copaene (0.1%). Several additional unknown sesquiterpenes were detected in minor amounts (less than 1%). Monoterpenes detected (in decreasing amounts): (4S)-limonene (41.2%), (Z)-β-ocimene (22.4%), β-myrcene (15.1%), terpinolene (9.3%), (E)-β-ocimene (6.0%), α-terpinene (3.6%), γ-terpinene (2.4%) and several others detected in minor amounts (less than 1%).
   enzyme: germacrene A synthase [Abies grandis], encoded by f-δsel1 (AG4); evidence: PMID 9442047. Note: δ-Selinene synthase is primarily involved in the biosynthesis of sesquiterpenes in Abies grandis (Grand Fir) but has been shown to produce a range of monoterpenes when incubated in the presence of geranyl diphosphate. Sesquiterpenes detected (in decreasing amounts): (+)-δ-selinene (25.3%), (E,E)-germacrene B (17.4%), guaia-6,9-diene (9.7%), germacrene A (6.7%), (+)-δ-amorphene (6.4%), germacrene C (3.4%), (-)-α-amorphene (2.7%), α-selinene (1.7%), (-)-β-caryophyllene (1.5%), (+)-δ-cadinene (1.4%), (Z,E)-germacrene B (1.3% tentative assignment), seli-3,7(11)-diene (1.2%), (-)-germacrene D (0.8%), α-humulene (0.7%), (S)-β-bisabolene (0.7%), sibirene (0.7%), α-guaiene (0.2%), (+)-α-cadinene (0.2%), α-ylangene (0.1%) and α-copaene (0.1%). Several additional unknown sesquiterpenes were detected in minor amounts (less than 1%). Monoterpenes detected (in decreasing amounts): (4S)-limonene (41.2%), (Z)-β-ocimene (22.4%), β-myrcene (15.1%), terpinolene (9.3%), (E)-β-ocimene (6.0%), α-terpinene (3.6%), γ-terpinene (2.4%) and several others detected in minor amounts (less than 1%).
   enzyme: germacrene A synthase [Artemisia annua], encoded by GAS; evidence: PMID 16579958. Note: A cDNA clone was isolated from glandular trichomes of Artemisia annua. The cDNA was recombinantly expressed in E.coli the molecular weight of the protein was determined at 64.9 kDa. The protein was shown to catalyze the conversion of (2E,6E)-farnesyl pyrophosphate to germacrene A.
   enzyme: germacrene A synthase [Lactuca sativa], encoded by LTC2; evidence: PMID 12031443. Note: A cDNA clone was isolated from lettuce Lactuca sativa seedlings infected with the downy mildew fungus that causes Red spot. The cDNA was recombinantly expressed in E.coli and the molecular weight of the protein was determined at 64.3 kDa. The protein was shown to catalyze the conversion of (2E,6E)-farnesyl pyrophosphate to germacrene A. The induction of LTC2 along with LTC1 was shown to be in parallel with the accumulation of phytoalexin lettucin A in cotyledons after fungal infection. However, LTC1 and LTC2 exist as single copy genes and are not part of a large gene family.
   enzyme: germacrene A synthase [Cichorium intybus], encoded by CiGASlo; evidence: PMID 12011345. Note: A cDNA clone was isolated from taproots of Chicory Cichorium intybus. The cDNA was recombinantly expressed in E.coli and the molecular weight of the protein was determined at 67.1 kDa. The protein was shown to catalyze the conversion of (2E,6E)-farnesyl pyrophosphate to germacrene A. This gene has 583 amino acids and hence known as the long form (lo) of GAS in Chicory
   enzyme: germacrene A synthase [Pogostemon cablin], encoded by PatTpsCF2; evidence: PMID 16970904. Note: A cDNA clone was isolated from Pogostemon cablin and the cDNA was recombinantly expressed in E.coli and this gene was named PatTpsCF2. The encoded protein was shown to be a sesquiterpene synthase that catalyzed the conversion of (2E,6E)-farnesyl diphosphate into germacrene A.
   enzyme: δ-guaiene synthase [Aquilaria crassna], encoded by C3; evidence: PMID 20959422. Note: A cDNA clone was isolated from cultured cells of Aquilaria crassna which were treated with methyl jasmonate (mj). The cDNA was recombinantly expressed in E.coli and the protein was biochemically characterized. This gene was named C3 and was shown to encode an enzyme that catalyzes the conversion of the (2E,6E)-farnesyl diphosphate to form δ-guaiene as the major product. This terpene synthase is shown to produce the guaiene type of sesquiterpenes, which are unique as they are composed of five and seven membered rings. The enzyme has to thus accomplish two cyclization events, one forming the C1 to C10 cyclization and the second one between C2 and C6 to generate the δ-guaiene product.
   enzyme: germacrene A synthase [Tanacetum parthenium], encoded by GAS; evidence: PMID 21620424. Note: A homology-based PCR cloning strategy was used to clone a germacrene A synthase (GAS) from glandular trichomes of Tanacetum parthenium utilizing sequence alignments of published Asteracea sesquiterpene synthases. The identified ORF was cloned into E. coli, recombinant expressed and purified to homogeneity. It could be demonstrated that the Tanacetum parthenium GAS (TpGAS) was able to convert (2E,6E)-farnesyl diphosphate to (+)-germacrene A. In fact, the β-elemene was identified which represents the cope rearranged molecule of (+)-germacrene A. β-Elemene is spontaneously formed under heat due to the hot injection port of GC-MS. TpGAS was highest expressed in glandular trichomes and in flower development states which showed the highest accumulation of parthenolide characterizing it as an glandular trichome specific gene associated with the parthenolide biosynthetic route.
   enzyme: δ-guaiene synthase [Aquilaria crassna], encoded by C2; evidence: PMID 20959422. Note: A cDNA clone was isolated from cultured cells of Aquilaria crassna was treated with methyl jasmonate (mj). The cDNA was recombinantly expressed in E.coli and the protein was biochemically characterized. This gene was named C2 and was shown to encode an enzyme that catalyzes the conversion of the (2E,6E)-farnesyl diphosphate to form δ-guaiene as the major product. This terpene synthase is shown to produce the guaiene type of sesquiterpenes, which are unique as they are composed of five and seven membered rings. The enzyme has to thus accomplish two cyclization events, one forming the C1 to C10 cyclization and the second one between C2 and C6 to generate the δ-guaiene product.
   enzyme: germacrene A synthase [Lactuca sativa], encoded by LTC1; evidence: PMID 12031443. Note: A cDNA clone was isolated from lettuce Lactuca sativa seedling tissues that had infected with fungal red spot disorder. The cDNA was recombinantly expressed in E.coli and the molecular weight of the protein was determined at 64.3 kDa. The protein was shown to catalyze the conversion of (2E,6E)-farnesyl pyrophosphate to germacrene A. Southern hybridization showed that this enzyme differed from LTC2 and that the two did not belong to a big multigene family.
   enzyme: germacrene A synthase [Cichorium intybus], encoded by CiGASsh; evidence: PMID 12011345. Note: A cDNA clone was isolated from Chicory taproots Cichorium intybus. The cDNA was recombinantly expressed in E.coli and the molecular weight of the protein was determined at 64.4 kDa. The protein was shown to catalyze the conversion of (2E,6E)-farnesyl pyrophosphate to germacrene A. The protein is encoded by a gene that has 558 amino acids known as the short (sh) gene
2. (+)-germacrene A + dioxygen + a reduced [NADPH-hemoprotein reductase] => germacra-1(10),4,11(13)-trien-12-ol + H2O + an oxidized [NADPH-hemoprotein reductase]
   enzyme: germacrene A oxidase [Barnadesia spinosa], encoded by GAO1; evidence: PMID 20351109. Note: A cDNA clone was isolated from Barnadesia spinosa plant. The cDNA was recombinantly expressed in yeast. The expressed protein shares identity with GAO1 of Asteraceae. The gene encodes a polypeptide of 488 amino acids. The enzyme synthesizes germcrene A acid de novo. This enzyme catalyzes all three steps to the formation germacrene A acid.
   enzyme: germacrene A hydroxylase [Cichorium intybus], gene not recorded; evidence: PMID 11299372. Note: A pure enzyme was isolated from cell-free extract of Cichorium intybus by GC-MS. The enzyme has been shown to catalyze the conversion of germacrene A into a slightly unstable germacra-1(10),4,11(13)-trien-12-ol.
   enzyme: germacrene A oxidase [Cichorium intybus], encoded by GAO1; evidence: PMID 20351109. Note: A cDNA clone was isolated from Cichorium intybus plant. The cDNA was recombinantly expressed in yeast. The expressed protein shares identity with GAO1 of Asteraceae. The gene encodes a polypeptide of 488 amino acids. The enzyme synthesizes germcrene A acid de novo. This enzyme catalyzes all three steps up to the formation of germacrene A acid.
   enzyme: germacrene A oxidase [Lactuca sativa], encoded by GAO1; evidence: PMID 20351109. Note: A cDNA clone was isolated from Lactuca sativa and recombinantly expressed in yeast. The expressed protein was a germacrene A oxidase and can synthesize germacrene A acid de novo. This shares 87% sequence identity with amphordiene oxidase from artemesia annua. The gene encodes a polypeptide of 488 amino acids. This ennzyme catalyzes the 3 steps to germacrene A oxidase.
3. germacra-1(10),4,11(13)-trien-12-ol + a reduced [NADPH-hemoprotein reductase] + dioxygen => germacra-1(10),4,11(13)-trien-12-al + an oxidized [NADPH-hemoprotein reductase] + H2O
   enzyme: sesquiterpene dehydrogenase [Cichorium intybus], gene not recorded; evidence: PMID 11299372. Note: An enzyme was purified from cell-free extracts of Cichorium intybus by GC-MS. The enzyme was shown to catalyze the conversion of germacra-1(10),4,11(13)-trien-12-ol to germacra-1(10),4,11(13)-trien-12-al and then to germacra-1(10),4,11(13)-trien-12-oate. The enzyme is a water-soluble pyrimidine nucleotide dependent dehydrogenase. The involvement of more than one dehydrogenase is postulated in the above conversions.
   enzyme: germacrene A oxidase [Barnadesia spinosa], encoded by GAO1; evidence: PMID 20351109. Note: A cDNA clone was isolated from Barnadesia spinosa plant. The cDNA was recombinantly expressed in yeast. The expressed protein shares identity with GAO1 of Asteraceae. The gene encodes a polypeptide of 488 amino acids. The enzyme synthesizes germcrene A acid de novo. This enzyme catalyzes all three steps to the formation germacrene A acid.
   enzyme: germacrene A oxidase [Cichorium intybus], encoded by GAO1; evidence: PMID 20351109. Note: A cDNA clone was isolated from Cichorium intybus plant. The cDNA was recombinantly expressed in yeast. The expressed protein shares identity with GAO1 of Asteraceae. The gene encodes a polypeptide of 488 amino acids. The enzyme synthesizes germcrene A acid de novo. This enzyme catalyzes all three steps up to the formation of germacrene A acid.
   enzyme: germacrene A oxidase [Lactuca sativa], encoded by GAO1; evidence: PMID 20351109. Note: A cDNA clone was isolated from Lactuca sativa and recombinantly expressed in yeast. The expressed protein was a germacrene A oxidase and can synthesize germacrene A acid de novo. This shares 87% sequence identity with amphordiene oxidase from artemesia annua. The gene encodes a polypeptide of 488 amino acids. This ennzyme catalyzes the 3 steps to germacrene A oxidase.
4. germacra-1(10),4,11(13)-trien-12-al + dioxygen + a reduced [NADPH-hemoprotein reductase] => germacra-1(10),4,11(13)-trien-12-oate + an oxidized [NADPH-hemoprotein reductase] + H2O + H+
   enzyme: sesquiterpene dehydrogenase [Cichorium intybus], gene not recorded; evidence: PMID 11299372. Note: An enzyme was purified from cell-free extracts of Cichorium intybus by GC-MS. The enzyme was shown to catalyze the conversion of germacra-1(10),4,11(13)-trien-12-ol to germacra-1(10),4,11(13)-trien-12-al and then to germacra-1(10),4,11(13)-trien-12-oate. The enzyme is a water-soluble pyrimidine nucleotide dependent dehydrogenase. The involvement of more than one dehydrogenase is postulated in the above conversions.
   enzyme: germacrene A oxidase [Barnadesia spinosa], encoded by GAO1; evidence: PMID 20351109. Note: A cDNA clone was isolated from Barnadesia spinosa plant. The cDNA was recombinantly expressed in yeast. The expressed protein shares identity with GAO1 of Asteraceae. The gene encodes a polypeptide of 488 amino acids. The enzyme synthesizes germcrene A acid de novo. This enzyme catalyzes all three steps to the formation germacrene A acid.
   enzyme: germacrene A oxidase [Cichorium intybus], encoded by GAO1; evidence: PMID 20351109. Note: A cDNA clone was isolated from Cichorium intybus plant. The cDNA was recombinantly expressed in yeast. The expressed protein shares identity with GAO1 of Asteraceae. The gene encodes a polypeptide of 488 amino acids. The enzyme synthesizes germcrene A acid de novo. This enzyme catalyzes all three steps up to the formation of germacrene A acid.
   enzyme: germacrene A oxidase [Lactuca sativa], encoded by GAO1; evidence: PMID 20351109. Note: A cDNA clone was isolated from Lactuca sativa and recombinantly expressed in yeast. The expressed protein was a germacrene A oxidase and can synthesize germacrene A acid de novo. This shares 87% sequence identity with amphordiene oxidase from artemesia annua. The gene encodes a polypeptide of 488 amino acids. This ennzyme catalyzes the 3 steps to germacrene A oxidase.
5. germacra-1(10),4,11(13)-trien-12-oate + a reduced [NADPH-hemoprotein reductase] + dioxygen => 8β-hydroxy-germacra-1(10),4,11(13)-trien-12-oate + an oxidized [NADPH-hemoprotein reductase] + H2O (EC 1.14.14.168)
   no enzyme is linked to this step in the database
6. 8β-hydroxy-germacra-1(10),4,11(13)-trien-12-oate + H+ => inunolide + H2O
   no enzyme is linked to this step in the database
7. germacra-1(10),4,11(13)-trien-12-oate + a reduced [NADPH-hemoprotein reductase] + dioxygen => 8α-hydroxy-germacra-1(10),4,11(13)-trien-12-oate + an oxidized [NADPH-hemoprotein reductase] + H2O
   no enzyme is linked to this step in the database
   follows step 4
8. 8α-hydroxy-germacra-1(10),4,11(13)-trien-12-oate + H+ => 8-epi-inunolide + H2O (spontaneous)
9. germacra-1(10),4,11(13)-trien-12-oate + a reduced [NADPH-hemoprotein reductase] + dioxygen => 6α-hydroxy-germacra-1(10),4,11(13)-trien-12-oate + an oxidized [NADPH-hemoprotein reductase] + H2O
   no enzyme is linked to this step in the database
   follows step 4
10. 6α-hydroxy-germacra-1(10),4,11(13)-trien-12-oate + H+ => (+)-costunolide (12,6α) + H2O (spontaneous)

Genes (10): f-δsel1, GAS, LTC2, CiGASlo, PatTpsCF2, C3, C2, LTC1, CiGASsh, GAO1

Pathway name: costunolide biosynthesis

Identifier: PWY-6540
Pathway class: Sesquiterpene Lactone Biosynthesis
Expected taxonomic range: Viridiplantae; cellular organisms
References: PMID 12127586, 12011356, 11299372, 20351109

Summary:
Chicory roots contain a number of bitter-tasting compounds called sesquiterpene lactones which are postulated to originate from a common germacranolide, (+)-costunolide. Sesquiterpenoid lactones are a major class of plant secondary metabolites mainly found in Asteraceae. The sesquiterpene lactones in chicory act as antifeedants towards insects and also suspected to act as antifungal and antibacterial agents. Several thousand sesquiterpenoid lactones are known, all of them contain either guaiane, eudesmane, or a germacrane structure of which (+)-costunolide is structurally the simplest and is generally accepted as the parent compound of guaianolides, eudesmanolides, or germacranolides [PMID 12011356]. Cichorium intybus roots are baked, ground and used as a coffee additive or substitute during times of coffee unavailability. Chicory leaves are used in Mediterranean cuisine, known as Belgium endive or French endive. Most of the enzymatic steps of costunolide biosynthesis I have been experimentally proven, and the cloning of the respective genes are underway [PMID 12011356], [PMID 11299372]. In Chicory the most abundant lactones are guaianolides called lactucin and lactucopicrin. The biosynthesis of lactucin is suggested to occur via the (+)-costunolide pathway. costunolide biosynthesis II pathway differs from costunolide biosynthesis I as three of its steps are catalyzed by the same enzyme namely, germacrene A oxidase (GAO1). This pathway is evolutionarily conserved in the three main subfamilies of Asteraceae as well as the basal phyllogenetic species; Barnadesia spinosa. The authors demonstrated the capacity of GAO1 enzymes to catalyze the non-natural substrate amphordiene to artemisinic acid. The amorphodiene oxidase enzyme showed little activity towards the oxidation of germacrene A, indicating that the ancestral GAO1 retained catalytic plasticity, where as the diverged AMO1 had lost that capacity [PMID 20351109].
